# RAN-RANBP1-CRM1 nuclear export complex
Organism: Saccharomyces cerevisiae S288C
Complex Portal accession: CPX-26769
Also called: CRM1-RAN-RANBP1 complex; Exportin-1 complex; GSP1-XPO1-YRB1 nuclear export complex
Assembly: Heterotrimer

Ran-dependent nuclear export regulatory complex essential for the directionality and efficiency of nucleocytoplasmic transport. Contributes to maintenance of the GSP1/RAN-GTP gradient that underlies nuclear export cycles. GSP1/RAN-GTP promotes high-affinity binding of cargo to XPO1/CRM1, while YRB1/RANBP2 binds GSP1-GTP within the complex to stabilize export assemblies and coordinate their disassembly following translocation through the nuclear pore complex. CRM1 recognizes leucine-rich nuclear export signal (NES) sequences in its cargos, in a role conserved across species.

Properties: After binding to GSP1 and CRM1, YRB1 allosterically closes the hydrophobic groove on the surface of CRM1 that binds NES peptides, releasing CRM1 cargoes into the cytoplasm.

Gene Ontology: regulation of nucleocytoplasmic transport (GO:0046822); nucleocytoplasmic transport complex (GO:0031074); nuclear export signal receptor activity (GO:0005049); nucleus (GO:0005634); positive regulation of protein-containing complex disassembly (GO:0043243)

Components:
CRM1 (Exportin-1, UniProt P30822), 1 copy
GSP1 (GTP-binding nuclear protein GSP1/CNR1, UniProt P32835), 1 copy
YRB1 (Ran-specific GTPase-activating protein 1, UniProt P41920), 1 copy

PDB structures: 1W9C
Evidence: physical interaction evidence used in manual assertion (ECO:0000353); wwpdb:3M1I
References: PMID 11251069, PMID 10825193, PMID 31021318, PMID 24631835